Relations of Homo sapiens ABI3BP in Comparative Toxicogenomics Database, through Pathway Commons
Pathway Commons computed the links between genes from records about chemicals. Many just mean that two genes share a chemical or a treatment in the cited papers.

ABI3BP has its expression controlled by INS [PMID 28628672].
ABI3BP has its state changed by AQP7 [PMID 11972053, 32406909]; AQP9 [PMID 11972053, 19341753, 32406909]; AS3MT [PMID 28537708, 32406909]; CTSL [PMID 23968587, 32406909]; GSTO1 [PMID 16930657, 32406909]; PNP [PMID 12928150, 19248796, 32406909]; SLCO1B1 [PMID 16479312, 32406909].
ABI3BP is affected by 2,3,7,8-tetrachlorodibenzodioxine [PMID 20106945, 26159488, 26290441, 32109520, 33387578]; 2-palmitoylglycerol [PMID 37199045]; 3-Nitrobenzanthrone [PMID 34036453]; 3-isobutyl-1-methyl-7H-xanthine [PMID 28628672]; Arsenic [PMID 32525701]; CGP 52608 [PMID 28238834]; Resveratrol [PMID 23557933]; aristolochic acid A [PMID 33212167]; arsenite(3-) [PMID 32406909]; benzo[a]pyrene [PMID 20106945, 20713471, 21569818, 21839799, 27901495]; bisphenol A [PMID 27685785, 30951980, 31601247, 37105096]; butanal [PMID 26079696]; cadmium atom [PMID 35301059]; calcitriol [PMID 26485663]; chromium atom [PMID 21437242]; clothianidin [PMID 31626844]; cyclosporin A [PMID 20106945]; dexamethasone [PMID 28628672]; doxorubicin [PMID 29803840]; endosulfan [PMID 26159488]; fenofibrate [PMID 25572481]; formaldehyde [PMID 23649840, 28937961]; fulvestrant [PMID 31601247]; indometacin [PMID 28628672]; nickel sulfate [PMID 22714537].
ABI3BP is affected by perfluorooctanoic acid [PMID 36326898]; potassium chromate [PMID 22714537]; progesterone [PMID 20864642]; temozolomide [PMID 31758290]; testosterone [PMID 33359661]; triadimefon [PMID 26705709]; trichostatin A [PMID 24935251, 26705709]; triclosan [PMID 30510588]; valproic acid [PMID 24935251]; zoledronic acid [PMID 24714768].
ABI3BP is in a complex with G3BP1; RORA.